Pathway figure: Caveolin-1 Alleviates Acetaminophen-Induced Fat Accumulation in Non-Alcoholic Fatty Liver Disease by Enhancing Hepatic Antioxidant Ability via Activating AMPK Pathway
Paper: Caveolin-1 Alleviates Acetaminophen-Induced Fat Accumulation in Non-Alcoholic Fatty Liver Disease by Enhancing Hepatic Antioxidant Ability via Activating AMPK Pathway. Jiarong Wang, et al. Front Pharmacol. 2021;12:717276. PMC8293675, F10
Possible Homo sapiens genes, matched automatically to the figure's text: GABPA, NFE2L2, KEAP1, PRKAA1, PRKAA2, PRKAB1, PRKAB2, PRKAG1, PRKAG2, PRKAG3, HMOX1, SOD1, SOD2, SOD3

Caption: CAV1 attenuated APAP-induced liver injury in NAFLD associated with suppressing oxidative stress by activating AMPK/Nrf2/HO-1 pathway. APAP exacerbated oxidative stress in NAFLD, leading to increased lipid deposition and liver damage. It is known that Nrf2 binds to Kelch-like ECH-associated protein 1 (Keap-1) and locates in the cytoplasm under physiological conditions. The activation of AMPK mediated by CAV1 could promote Nrf2 to dissociate from the complex and subsequently enters to the nucleus to enhance the expression of antioxidant enzymes in the cell. Thus, CAV1 attenuated APAP-induced liver injury in NAFLD associated with oxidative stress and fat accumulation by activating AMPK/Nrf2/HO-1 pathway.
